Pathway figure: A model of EphB forward signaling regulating cell-ECM adhesion
Paper: Eph/ephrin signaling in cell-cell and cell-substrate adhesion. Arvinder Singh, et al. Front Biosci (Landmark Ed). 2012 Jan 1;17:473-497. PMC6291014, F4
Candidate Homo sapiens genes, from OCR of the figure and alias matching: RAC1, MMP2, EPHB2

Caption: A model of EphB forward signaling regulating cell-ECM adhesion. EphB2 forward signaling phosphorylates R-Ras which results in a decrease in integrin binding to extracellular substrate. EphB also regulates integrin by locking it into an inactive confirmation mediated via the Abl/CrkII pathway and inhibiting Rap1. EphB receptors lead to a mesenchymal to epithelial transition by activating Abl which in turn inhibits Rac1 and MMP2, resulting in inhibition of EMT, migration and invasion.
